DTMP biosynthesis via salvage pathway in Serratia proteamaculans (strain 568)

Class: Pyrimidine metabolism

Sub-pathway: dTMP from thymine
Step 1 of 2: Thymidine phosphorylase, gene deoA (Spro_0661), UniProt A8G9H7, EC 2.4.2.4
  thymidine + phosphate = 2-deoxy-alpha-D-ribose 1-phosphate + thymine [RHEA:16037]
  Evidence for the pathway: by sequence model
